Text mining of the figure suggests these Homo sapiens genes: KEAP1, QRICH1, ATF4, BACE1

Caption: PERK pathway and small molecule modulators. UPR induction results in dimerization and autophosphorylation of PERK. pPERK catalyzes phosphorylation of the α subunit of the translation factor eIF2 (eIF2(α-P)), which associates with the guanine nucleotide exchange factor eIF2B, inhibiting its activity and, thus, causing an arrest in transient protein translation. However, this also leads to activation of the translation of ATF4 and other mRNAs with upstream ORFs. ATF4 induces transcription of pro-survival genes and also in the longer term of CHOP, a transcription factor that induces among others the transcription of GADD34. GADD34 forms a complex with PP1, leading to the dephosphorylation of eIF2(α-P) and resumption of protein synthesis. The constitutively expressed CReP also associates with PP1 to maintain a basal level of eIF2(α-P) dephosphorylation activity. Activated PERK also phosphorylates Nrf2, causing its release from KEAP1 and allowing its traffic to the nucleus, where pNrf2 induces transcription of redox maintenance genes. In the long term, if ER stress persists, CHOP and QRICH1 accumulation leads to the induction of pro-apoptotic genes. Arrows and modulators in green indicate steps and activators of the PERK pathway, while those in red show steps and compounds that turn off the pathway. Compounds with unknown target mechanism are shown in parentheses.
Paper: PERK Pathway and Neurodegenerative Disease: To Inhibit or to Activate?. Talya Shacham, et al. Biomolecules. 2021 Mar;11(3):354. PMC7996871, Figure 2
Pathway figure: PERK pathway and small molecule modulators
